Nucleotides and nucleic acids in Escherichia coli C
Subsystem of iEC1344_C, a genome-scale metabolic model of Escherichia coli C. It holds 1 reaction.
The model file names no subsystems; reactions are grouped by the subsystem or pathway that their identifiers have in BiGG, VMH, KEGG or MetaCyc, so a group may be only a fragment of its pathway.

1. Uricase (URIC), EC 1.7.3.3
   2 H2O + O2 + Urate → Allantoin + CO2 + Hydrogen peroxide  (cytosol)
   Rhea 30654, 30652; MetaNetX MNXR105159